Reaction: Chromatin + Estradiol-receptor <-> Receptor-ligand complex (SABIO-RK)

Oryctolagus cuniculus: enzyme, ESR1 (G1SML6). Source: Binding of [3H]estradiol- and [3H]H1285-receptor complexes to rabbit uterine chromatin (PMID 6743683).
  Chromatin + Estradiol-receptor => Receptor-ligand complex; tissue uterus
  Estradiol-receptor + Chromatin => Receptor-ligand complex; tissue uterus